Compound: Flindersiachromone
KEGG compound C09007
Also called: 2-(2-Phenylethyl)chromone

Properties
* Formula: C17H14O2
* Exact mass: 250.0994
* Mol weight: 250.29

Cross-references
* CAS: 61828-53-3
* PubChem: 11199
* KNApSAcK: C00002428
* NIKKAJI: J19.454I
